MNXR168332: reaction in the MetaNetX namespace

Reaction: dTDP-alpha-D-glucose + an N-acylsphing-4-enine = a beta-D-glucosyl-(1<->1')-N-acylsphing-4-enine + dTDP
Not balanced or not checked.

The same reaction in each source database:
- Rhea 43372: dTDP-alpha-D-glucose + an N-acylsphing-4-enine = a beta-D-glucosyl-(1<->1')-N-acylsphing-4-enine + dTDP + H(+)
